superpathway of polyamine biosynthesis

Organism: Arabidopsis thaliana
Source: AraCyc PMN 17

Reactions in order:
1. H2O + agmatine => ammonium + N-carbamoylputrescine (EC 3.5.3.12; AGMATINE-DEIMINASE-RXN)
   enzyme: agmatine iminohydrolase, encoded by AIH (AT5G08170.1)
2. 2 H+ + N-carbamoylputrescine + H2O => putrescine + CO2 + ammonium (EC 3.5.1.53; N-CARBAMOYLPUTRESCINE-AMIDASE-RXN)
   no enzyme is linked to this step in the database
[spermidine biosynthesis I]
3. S-adenosyl-L-methionine + H+ => S-adenosyl 3-(methylsulfanyl)propylamine + CO2 (EC 4.1.1.50; SAMDECARB-RXN)
   enzyme: adenosylmethionine decarboxylase, encoded by AT5G15950, AT3G17717, AT5G18930, AT3G25570
   enzyme: adenosylmethionine decarboxylase, encoded by SAMDC (AT3G02470.1). Note: Both α and β subunits of the complex are encoded by the same gene. The SAMDC gene encodes a precursor protein that is cleaved to form both subunits [PMID 10578049].
4. putrescine + S-adenosyl 3-(methylsulfanyl)propylamine <=> H+ + spermidine + S-methyl-5'-thioadenosine (EC 2.5.1.16; SPERMIDINESYN-RXN)
   enzyme: spermidine synthase, encoded by AT5G04610
   enzyme: spermidine synthase, encoded by SPDS2 (AT1G70310); evidence: PMID 0012220656. Note: The Arabidopsis SPDS2 gene was expressed in two heterologous expression systems: yeast and E. coli [PMID 12220656]. The enzyme was shown to be able to catalyze the formation of spermidine but not spermine.
   enzyme: spermidine synthase, encoded by SPDS3 (AT5G53120); evidence: PMID 0012220656, 11731804. Note: The Arabidopsis SPDS3 gene was expressed in two heterologous expression systems: yeast and E. coli [PMID 12220656]. The enzyme was shown to have potentially both spermidine and spermine synthase activities, however, the authors have not discarded the possibility that the enzyme might have an altogether different activity in vivo as a Phe residue that is invariant in all known spermidine synthases and likely contributes to the formation of a putrescine-binding cavity [PMID 11731804] is substituted by Val236 in SPDS3 [PMID 12220656].
   enzyme: spermidine synthase, encoded by SPDS1 (AT1G23820); evidence: PMID 0012220656. Note: The Arabidopsis SPDS1 gene was expressed in two heterologous expression systems: yeast and E. coli [PMID 12220656]. The enzyme was shown to be able to catalyze the formation of spermidine but not spermine.
[spermine biosynthesis]
5. spermidine + S-adenosyl 3-(methylsulfanyl)propylamine => H+ + spermine + S-methyl-5'-thioadenosine (EC 2.5.1.22; SPERMINE-SYNTHASE-RXN)
   enzyme: spermine synthase, encoded by ACL5 (AT5G19530); evidence: PMID 10944107. Note: The Arabidopsis ACL5 gene was expressed in an E. coli heterologous expression system [PMID 10944107]. The enzyme was shown to be able to catalyze the conversion of radiolabeled spermidine into spermine.
   enzyme: spermine synthase, encoded by SPDS3 (AT5G53120); evidence: PMID 0012220656, 11731804. Note: The Arabidopsis SPDS3 gene was expressed in two heterologous expression systems: yeast and E. coli [PMID 12220656]. The enzyme was shown to have potentially both spermidine and spermine synthase activities, however, the authors have not discarded the possibility that the enzyme might have an altogether different activity in vivo as a Phe residue that is invariant in all known spermidine synthases and likely contributes to the formation of a putrescine-binding cavity [PMID 11731804] is substituted by Val236 in SPDS3 [PMID 12220656].
   follows step 3

Genes (12): EMB1873, AT5G15950, SAMDC, AT3G17717, BUD2, AT3G25570, AT5G04610, SPDS2, SPDS3, SPDS1, ACL5, NLP1

Identifier: PWYQT-94
Pathway class: Amine and Polyamine Biosynthesis
Sub-pathways: spermine biosynthesis; spermidine biosynthesis I
Linked pathways: L-arginine -> urea cycle -> L-arginine biosynthesis II (acetyl cycle)
